# hsa-miR-5006-3p

Organism: Homo sapiens
Source: miRTarBase
Content: experimentally tested microRNA to target interactions; genes are those of the organism named

Weak evidence from HITS-CLIP, PMID 19536157 (26):
- ASGR1 (asialoglycoprotein receptor 1)
- ASIC4 (acid sensing ion channel subunit family member 4)
- BAG2 (BAG cochaperone 2)
- BTLA (B and T lymphocyte associated)
- DHODH (dihydroorotate dehydrogenase (quinone))
- GLUL (glutamate-ammonia ligase)
- KANSL1 (KAT8 regulatory NSL complex subunit 1)
- LURAP1 (leucine rich adaptor protein 1)
- LY6G6D (lymphocyte antigen 6 family member G6D)
- LY6G6F (lymphocyte antigen 6 family member G6F)
- MED8 (mediator complex subunit 8)
- MRE11 (MRE11 double strand break repair nuclease)
- MRPS15 (mitochondrial ribosomal protein S15)
- MTRNR2L1 (MT-RNR2 like 1 (pseudogene))
- NUDT7 (nudix hydrolase 7)
- NUP42 (nucleoporin 42)
- SETD1A (SET domain containing 1A, histone lysine methyltransferase)
- SKA2 (spindle and kinetochore associated complex subunit 2)
- SLC43A1 (solute carrier family 43 member 1)
- SLC5A12 (solute carrier family 5 member 12)
- UTP4 (UTP4 small subunit processome component)
- ZBTB43 (zinc finger and BTB domain containing 43)
- ZBTB8B (zinc finger and BTB domain containing 8B)
- ZCCHC24 (zinc finger CCHC-type containing 24)
- ZNF177 (zinc finger protein 177)
- ZNF385D (zinc finger protein 385D)

Weak evidence from HITS-CLIP, PMID 21572407 (1):
IFTAP

Weak evidence from HITS-CLIP, PMID 23313552 (2):
- ETV3 (ETS variant transcription factor 3)
- RUNX1 (RUNX family transcription factor 1)

Weak evidence from HITS-CLIP, PMID 23824327 (176):
ST3GAL1, RCAN1, NEGR1, PPP1R3G, AK2, HNRNPA2B1, MAFG, MYOCD, SYT6, SAMD1, CHCHD5, RAB14, CACNA1G, AMOTL2, CHCHD3, BMPR1A, RPP40, NFIA, RGS6, MACF1, CHRDL1, PTPRT, SLC11A1, GLIPR1L2, PRICKLE4,
SH2B3, CHCT1, NOVA2, SRPX2, DPF2, SLC7A2, SIX1, RBM23, GALNT1, SLC16A5, ITPKC, BTBD3, NGDN, CDC42EP4, DNAJB5, TFDP3, TSKU, NUDT3, TENT4B, STEAP4, KLHL40, CHRM2, EPHA4, BBS9, ELAPOR2,
CDH4, KNTC1, TOR1AIP1, UCHL5, CHORDC1, NPTX1, NFATC1, TRIM10, NOTCH1, CELSR3, AS3MT, CACNG8, TMEM156, BID, PAPOLG, MDFI, DPF3, CCDC93, TOM1L2, FEM1B, TM4SF20, PHKG1, RABL3, ANKRD45, RNF122,
ELP2, TMOD3, NOX5, ABCC12, HLA-DRB1, SMOC1, LINC00598, UFD1, TCF7L2, MACC1, BZW1, CHRM3, TTC38, HCAR2, MTA3, LRRC55, MYLK4, ALDH6A1, ZBTB22, IPCEF1, SP1, CAMK2G, ABL2, SEMA4G, AFF4,
RORB, ARAP2, UGT2B28, VPS37A, EXOC5, VN1R1, VASP, SLC38A7, TMTC2, SOWAHC, SFT2D2, VANGL2, UBE2J1, GP2, CELF2, TMEM236, B4GALNT3, FAM174B, PHF19, ZNF747, CEP70, TGIF2, WHAMM, TNFSF15, QPRT,
ARHGAP6, MARCHF1, SCUBE3, SYNJ2BP, TTC39B, CPT1B, BRD4, PADI2, SRCAP, ZNF48, LIPG, FNBP1L, PRSS38, AP1S2, MCTP1, RBM27, ADCYAP1R1, SLC41A1, SACK1F, JCAD, GJB7, ZSCAN22, FSTL4, DNAJC30, HCFC2,
ZNF689, CACHD1, SLC39A11, BCL7A, GTF3C3, ACSBG1, FGD1, ABHD15, ZKSCAN4, MAGEB4, SPNS1, ATF6B, CCN4, PPP3R1, GLP1R, MUC4, AGAP1, FBLIM1, WWC3, MYRF, POU2F1, SHOX2, HLA-DRB5, SURF6, MICA,
SPOP

Weak evidence from HITS-CLIP, PMID 27418678 (2):
KCNK6, RAB3IP

Weak evidence from HITS-CLIP, PMID 28735896 (1):
CHD5

Weak evidence from PAR-CLIP, PMID 20371350 (5):
- RRS1 (regulator of ribosome synthesis 1)
- IRF2BP2 (interferon regulatory factor 2 binding protein 2)
- FOXC1 (forkhead box C1)
- XKR4 (XK related 4)
- IGFBP5 (insulin like growth factor binding protein 5)

Weak evidence from PAR-CLIP, PMID 21572407 (8):
- ATXN1 (ataxin 1)
- CDC23 (cell division cycle 23)
- HOXC8 (homeobox C8)
- MED4 (mediator complex subunit 4)
- PCTP (phosphatidylcholine transfer protein)
- PLPP3 (phospholipid phosphatase 3)
- RAB10 (RAB10, member RAS oncogene family)
- SLC67A2 (solute carrier family 67 member 2)

Weak evidence from PAR-CLIP, PMID 22012620 (11):
- ADAT2 (adenosine deaminase tRNA specific 2)
- DDI2 (DDI proteasomal shuttling factor 2)
- DNAJC10 (DnaJ heat shock protein family (Hsp40) member C10)
- EFNB2 (ephrin B2)
- IKZF2 (IKAROS family zinc finger 2)
- LSAMP (limbic system associated membrane protein)
- SH3TC2 (SH3 domain and tetratricopeptide repeats 2)
- TWF1 (twinfilin actin binding protein 1)
- TXNIP (thioredoxin interacting protein)
- ZFHX3 (zinc finger homeobox 3)
- ZYG11B (zyg-11 family member B, cell cycle regulator)

Weak evidence from PAR-CLIP, PMID 22100165 (2):
CACNA1C, LIPC

Weak evidence from PAR-CLIP, PMID 22291592 (2):
- TLK2 (tousled like kinase 2)
- TMEFF2 (transmembrane protein with EGF like and two follistatin like domains 2)

Weak evidence from PAR-CLIP, PMID 23446348 (7):
SEZ6L, TPPP, EID2B, EEF2, ZNF431, OPN5, POU2F2

Weak evidence from PAR-CLIP, PMID 23592263 (7):
BCAN IL38 RACGAP1 RHOB SOD2 SORCS2 ZDHHC20

Weak evidence from PAR-CLIP, PMID 24398324 (1):
SCARB2

Weak evidence from PAR-CLIP, PMID 26701625 (4):
- BCL9L (BCL9 like)
- C1RL (complement C1r subcomponent like)
- MYO18A (myosin XVIIIA)
- WDR45B (WD repeat domain 45B)

Weak evidence from PAR-CLIP, PMID 27292025 (4):
AGO2, LINC03040, NR3C1, TOR2A
